Relations of Homo sapiens MIR6875 in Comparative Toxicogenomics Database, through Pathway Commons

MIR6875 is affected by decabromodiphenyl ether [PMID 34166751].